GART (HGNC:4163)
Organism: Homo sapiens
Type: Gene Ontology causal activity model
Gene products: GART

Activities:
1. activity of GART [PMID 2183217]
   is causally upstream of or within GMP biosynthetic process [PMID 2183217]
2. activity of GART [PMID 2183217]
   is causally upstream of or within 'de novo' IMP biosynthetic process [PMID 2183217]
3. activity of GART [PMID 2183217]
   is causally upstream of or within 'de novo' AMP biosynthetic process [PMID 2183217]
4. activity of GART [PMID 2183217]
   is causally upstream of or within 'de novo' XMP biosynthetic process [PMID 2183217]
5. phosphoribosylformylglycinamidine cyclo-ligase activity, enabled by GART [PMID 2183217]
6. phosphoribosylglycinamide formyltransferase activity, enabled by GART [PMID 2183217]
Other statements:
- GART (located in cytosol) [PMID 2183217]